SC 58560
Oryctolagus cuniculus, Comparative Toxicogenomics Database, MeSH C404729

SC 58560 results in decreased activity of protein:
- PTGS1 (PMID 10484518)

Interactions in context:
- [SC 58560 results in decreased activity of PTGS1 protein] which results in decreased chemical synthesis of Dinoprostone (PMID 10484518)
